polyhexamethyleneguanidine
Homo sapiens, Comparative Toxicogenomics Database, MeSH C060540

Polyhexamethyleneguanidine results in increased expression of mRNA:
- ADRB2, APOE, ATG4A, ATG4D, ATG7, BAG1, BAK1, BAX, BBC3, BCL2L1, BCL6, BTG1, CCNG1, CCNK, CCNL1, CCNT2, CDK13, CDK5R1, CDK6, CDKN1A, CDKN1B, CDKN1C, CLDN1, CLK1, CLN8, DDIT3, DMTF1, DRAM1, E2F3, EGR1, FAS, FOXO3, GADD45A, GADD45B, GATA6, GDF15, HIF1A, HMOX1, ID4, IL6, IL6R, ING1, INHBA, JUN, JUNB, KLF10, MCL1, NOG, PIK3CA, PPP1R15A, SERPINE1, TGFB2, TNFRSF10A, TNFRSF10B, TP53BP2, TRAF1, TRIAP1, VEGFA (PMID 24583197)
- MIR1202, MIR2278, MIR27B, MIR3121, MIR3133, MIR3138, MIR375, MIR3944, MIR4327, MIR4454, MIR4462, MIR4482, MIR4497, MIR4526, MIR4674, MIR4706, MIR4737, MIR4753, MIR4755, MIR503, MIR548AT, MIR5580, MIR5703, MIR6076, MIR6126, MIR615, MIR6799, MIR6807, MIR6877, MIR7844, MIR891A (PMID 29337256)
- ATF3, FOS, FOSB, HES1, IER2, MT1X, NFKBIZ, NR4A3, SNORD99, ZFP36 (PMID 37149095)
- ACTA2, SNAI1, SNAI2, ZEB2 (PMID 31348943)
- MMP2, MMP9, TIMP1, TIMP2 (PMID 25716161)
- MUC5AC (PMID 30935901)
- TNF (PMID 30078834)

Polyhexamethyleneguanidine affects the expression of mRNA:
- ABCA1, ACADSB, ACTMAP, AEN, AJUBA, ANKRD29, BTG2, CA8, CACNG6, CAVIN1, CCL2, CCNF, CDC25A, CDC6, CDH1, CDKN1A, CHAC1, CIP2A, CLDN16, CLSPN, COTL1, CYGB, CYP4V2, DHRS2, DUSP19, DUSP5, DUX4L4, EDA2R, EFHD2, EGR1, EME1, EPHA7, ESCO2, ESPL1, FDXR, FOXM1, FZD2, GADD45A, GARS1, GINS1, GINS3, GRIN2B, H1-2, H1-5, H2AC4, H2BC13, H3C1, H3C13, H4C15, HBEGF, HSPA5, HSPG2, ID1, IL11, IQGAP3, IRF1, KIF24, KLLN, KRT80, KRTAP20-1, LACC1, LMNB1, MDM2, MORN4, MTSS2, MYH9, NBR1, NF2, NOSTRIN, NPTX1, NR1D1, NUAK2, NXN, ORAI3, PARD3B, PDZK1IP1, PHLDA3, PKD1L2, PLEKHG3, POLH, PPME1, PPP1R3C, PTCH1, PTP4A3, PTPRN2, RGS2, S1PR3, SGO1, SKA1, SLC35A5, SPC24, SRR, STAT3, STC2, SYNPO, TNFAIP2, TOM1L2, TRAF1, TRNP1, TTLL6, UBE2C, UCN2, XBP1, ZNF680, ZNF79, ZWINT (PMID 29337256)

Polyhexamethyleneguanidine results in decreased expression of mRNA:
- MIR1203, MIR1229, MIR128-1, MIR1303, MIR1587, MIR196A2, MIR3074, MIR3178, MIR323A, MIR331, MIR33B, MIR3664, MIR381, MIR4286, MIR431, MIR4449, MIR4481, MIR454, MIR4700, MIR4716, MIR4798, MIR487A, MIR498, MIR5001, MIR5100, MIR586, MIR629, MIR654, MIR6779, MIR6789, MIR6796, MIR6870, MIR760, MIR767, MIR7854, MIR877 (PMID 29337256)
- ATG10, ATG16L1, AURKA, AURKB, BAG2, BARD1, BEX3, BID, CCNA2, CCNB1, CCNB3, CCNE1, CCNF, CDK1, CGREF1, CHEK2, E2F2, GPX2, GPX3, GSR, H2AX, MAP2K6, NQO1, OSGIN2, RAD51D, SKP2, WIPI1 (PMID 24583197)
- SNORD93, TAF1D (PMID 37149095)
- CDH1 (PMID 31348943)

Polyhexamethyleneguanidine results in increased expression of protein:
- BAK1, BAX, BBC3, BCL2L1, CDK6, CLDN1, EGR1, FAS, GDF15, MCL1, TP53 (PMID 24583197)
- AGT, APAF1, CAV1, CCN2, CYCS, MMP2, NOS2, PTGS2 (PMID 29309811)
- ARG1, LCN2 (PMID 32080758)
- HES1, ZEB2 (PMID 31348943)
- ACTA2 (PMID 29337256)

Polyhexamethyleneguanidine results in increased phosphorylation of protein:
- MAPK1, MAPK3, MAPK8, MAPK9 (PMID 30078834)
- ATM, H2AX, TP53 (PMID 31168028)
- AKT1, GSK3B (PMID 31348943)

Polyhexamethyleneguanidine results in increased secretion of protein:
- CXCL8, IL6, TGFB1, TNF (PMID 25716161)
- HMGB1, IL1B (PMID 30629986)
- IFNG, IL10 (PMID 29309811)

Polyhexamethyleneguanidine results in decreased expression of protein:
- CCND1, CDK2, CDK4 (PMID 31168028)
- BCL2, SQSTM1 (PMID 29309811)
- CDH1 (PMID 29337256)
- NQO1 (PMID 24583197)

Polyhexamethyleneguanidine results in decreased expression of:
- MIR21, MIR29A, MIR626, RUNX1-IT1, MT-TS1 (PMID 37149095)

Polyhexamethyleneguanidine results in increased cleavage of protein:
- CASP3, MAP1LC3B, PARP1 (PMID 29309811)
- NOTCH1 (PMID 31348943)

Polyhexamethyleneguanidine affects the expression of protein:
- BID (PMID 24583197)
- CDH1 (PMID 25716161)

Polyhexamethyleneguanidine results in decreased secretion of protein:
- CXCL1, CXCL8 (PMID 29309811)

Polyhexamethyleneguanidine results in increased activity of protein:
- CTNNB1 (PMID 31348943)

Polyhexamethyleneguanidine results in increased expression of:
- RNU2-63P (PMID 37149095)

Polyhexamethyleneguanidine results in increased expression of protein modified form:
- TP53 (PMID 29309811)

Interactions in context:
- 1,3-dihydro-1-(1-((4-(6-phenyl-1H-imidazo(4,5-g)quinoxalin-7-yl)phenyl)methyl)-4-piperidinyl)-2H-benzimidazol-2-one inhibits the reaction [polyhexamethyleneguanidine results in increased expression of ACTA2 protein] (PMID 31348943)
- 1,3-dihydro-1-(1-((4-(6-phenyl-1H-imidazo(4,5-g)quinoxalin-7-yl)phenyl)methyl)-4-piperidinyl)-2H-benzimidazol-2-one promotes the reaction [N-(N-(3,5-difluorophenacetyl)alanyl)phenylglycine tert-butyl ester inhibits the reaction [polyhexamethyleneguanidine results in increased expression of ACTA2 protein]] (PMID 31348943)
- AKT1 protein affects the reaction [NOTCH1 protein affects the reaction [polyhexamethyleneguanidine results in increased expression of ACTA2 protein]] (PMID 31348943)
- AKT1 protein affects the reaction [polyhexamethyleneguanidine results in increased expression of ACTA2 protein] (PMID 31348943)
- N-(N-(3,5-difluorophenacetyl)alanyl)phenylglycine tert-butyl ester inhibits the reaction [polyhexamethyleneguanidine results in increased expression of ACTA2 protein] (PMID 31348943)
- N-(N-(3,5-difluorophenacetyl)alanyl)phenylglycine tert-butyl ester promotes the reaction [1,3-dihydro-1-(1-((4-(6-phenyl-1H-imidazo(4,5-g)quinoxalin-7-yl)phenyl)methyl)-4-piperidinyl)-2H-benzimidazol-2-one inhibits the reaction [polyhexamethyleneguanidine results in increased expression of ACTA2 protein]] (PMID 31348943)
- NOTCH1 protein affects the reaction [AKT1 protein affects the reaction [polyhexamethyleneguanidine results in increased expression of ACTA2 protein]] (PMID 31348943)
- NOTCH1 protein affects the reaction [polyhexamethyleneguanidine results in increased expression of ACTA2 protein] (PMID 31348943)
- ZEB2 protein affects the reaction [polyhexamethyleneguanidine results in increased expression of ACTA2 protein] (PMID 31348943)
- 1,3-dihydro-1-(1-((4-(6-phenyl-1H-imidazo(4,5-g)quinoxalin-7-yl)phenyl)methyl)-4-piperidinyl)-2H-benzimidazol-2-one inhibits the reaction [polyhexamethyleneguanidine results in increased phosphorylation of AKT1 protein] (PMID 31348943)
- 1,3-dihydro-1-(1-((4-(6-phenyl-1H-imidazo(4,5-g)quinoxalin-7-yl)phenyl)methyl)-4-piperidinyl)-2H-benzimidazol-2-one promotes the reaction [N-(N-(3,5-difluorophenacetyl)alanyl)phenylglycine tert-butyl ester inhibits the reaction [polyhexamethyleneguanidine results in increased phosphorylation of AKT1 protein]] (PMID 31348943)
- AKT1 protein affects the reaction [polyhexamethyleneguanidine results in decreased expression of CDH1 mRNA] (PMID 31348943)
- AKT1 protein affects the reaction [polyhexamethyleneguanidine results in increased expression of ZEB2 protein] (PMID 31348943)
- N-(N-(3,5-difluorophenacetyl)alanyl)phenylglycine tert-butyl ester inhibits the reaction [polyhexamethyleneguanidine results in increased phosphorylation of AKT1 protein] (PMID 31348943)
- Acetylcysteine inhibits the reaction [polyhexamethyleneguanidine results in increased phosphorylation of ATM protein] (PMID 31168028)
- Caffeine inhibits the reaction [polyhexamethyleneguanidine results in increased phosphorylation of ATM protein] (PMID 31168028)
- [N-(N-(3,5-difluorophenacetyl)alanyl)phenylglycine tert-butyl ester co-treated with 1,3-dihydro-1-(1-((4-(6-phenyl-1H-imidazo(4,5-g)quinoxalin-7-yl)phenyl)methyl)-4-piperidinyl)-2H-benzimidazol-2-one] inhibits the reaction [polyhexamethyleneguanidine results in decreased expression of CDH1 protein] (PMID 31348943)
- NOTCH1 protein affects the reaction [polyhexamethyleneguanidine results in decreased expression of CDH1 mRNA] (PMID 31348943)
- ZEB2 protein affects the reaction [polyhexamethyleneguanidine results in decreased expression of CDH1 protein] (PMID 31348943)
- Acetylcysteine inhibits the reaction [polyhexamethyleneguanidine results in increased phosphorylation of H2AX protein] (PMID 31168028)
- Anions inhibits the reaction [polyhexamethyleneguanidine results in increased secretion of HMGB1 protein] (PMID 30629986)
- Nucleic Acids, Nucleotides, and Nucleosides inhibits the reaction [polyhexamethyleneguanidine results in increased secretion of HMGB1 protein] (PMID 30629986)
- Nucleic Acids, Nucleotides, and Nucleosides inhibits the reaction [polyhexamethyleneguanidine results in increased secretion of IL1B protein] (PMID 30629986)
- pyrazolanthrone inhibits the reaction [polyhexamethyleneguanidine results in increased expression of IL6 mRNA] (PMID 30078834)
- SB 203580 inhibits the reaction [polyhexamethyleneguanidine results in increased phosphorylation of MAPK8 protein] (PMID 30935901)
- TLR2 protein affects the reaction [polyhexamethyleneguanidine results in increased phosphorylation of MAPK8 protein] (PMID 30935901)
- TLR4 protein affects the reaction [polyhexamethyleneguanidine results in increased phosphorylation of MAPK8 protein] (PMID 30935901)
- TLR6 protein affects the reaction [polyhexamethyleneguanidine results in increased phosphorylation of MAPK8 protein] (PMID 30935901)
- MIR451A mRNA results in decreased susceptibility to polyhexamethyleneguanidine (PMID 34460027)
- polyhexamethyleneguanidine results in increased expression of and results in increased secretion of MUC5AC protein (PMID 30935901)
- pyrazolanthrone inhibits the reaction [polyhexamethyleneguanidine results in increased expression of MUC5AC mRNA] (PMID 30935901)
- pyrazolanthrone inhibits the reaction [polyhexamethyleneguanidine results in increased expression of MUC5AC protein] (PMID 30935901)
- SB 203580 inhibits the reaction [polyhexamethyleneguanidine results in increased expression of MUC5AC mRNA] (PMID 30935901)
- SB 203580 inhibits the reaction [polyhexamethyleneguanidine results in increased expression of MUC5AC protein] (PMID 30935901)
- TLR2 protein affects the reaction [polyhexamethyleneguanidine results in increased expression of MUC5AC mRNA] (PMID 30935901)
- TLR2 protein affects the reaction [polyhexamethyleneguanidine results in increased expression of MUC5AC protein] (PMID 30935901)
- TLR4 protein affects the reaction [polyhexamethyleneguanidine results in increased expression of MUC5AC mRNA] (PMID 30935901)
- TLR4 protein affects the reaction [polyhexamethyleneguanidine results in increased expression of MUC5AC protein] (PMID 30935901)
- TLR6 protein affects the reaction [polyhexamethyleneguanidine results in increased expression of MUC5AC mRNA] (PMID 30935901)
- TLR6 protein affects the reaction [polyhexamethyleneguanidine results in increased expression of MUC5AC protein] (PMID 30935901)
- 1,3-dihydro-1-(1-((4-(6-phenyl-1H-imidazo(4,5-g)quinoxalin-7-yl)phenyl)methyl)-4-piperidinyl)-2H-benzimidazol-2-one inhibits the reaction [polyhexamethyleneguanidine results in increased cleavage of NOTCH1 protein] (PMID 31348943)
- N-(N-(3,5-difluorophenacetyl)alanyl)phenylglycine tert-butyl ester inhibits the reaction [polyhexamethyleneguanidine results in increased cleavage of NOTCH1 protein] (PMID 31348943)
- N-(N-(3,5-difluorophenacetyl)alanyl)phenylglycine tert-butyl ester promotes the reaction [1,3-dihydro-1-(1-((4-(6-phenyl-1H-imidazo(4,5-g)quinoxalin-7-yl)phenyl)methyl)-4-piperidinyl)-2H-benzimidazol-2-one inhibits the reaction [polyhexamethyleneguanidine results in increased cleavage of NOTCH1 protein]] (PMID 31348943)
- NOTCH1 protein affects the reaction [polyhexamethyleneguanidine results in increased expression of ZEB2 protein] (PMID 31348943)
- OSR1 protein results in increased susceptibility to polyhexamethyleneguanidine (PMID 34460027)
- pyrazolanthrone inhibits the reaction [polyhexamethyleneguanidine results in increased expression of TNF mRNA] (PMID 30078834)
- Caffeine inhibits the reaction [polyhexamethyleneguanidine results in increased phosphorylation of TP53 protein] (PMID 31168028)

Effects on cell and tissue processes:
- [[polyhexamethyleneguanidine results in decreased vesicle-mediated intercellular transport] which results in decreased transport of MIR451A mRNA] which results in increased activation of protein kinase B activity, in Respiratory Mucosa, Cell Line, Transformed (PMID 34460027)
- polyhexamethyleneguanidine results in increased apoptotic process, in A549 Cells (PMID 31168028)
- TP53 protein affects the reaction [polyhexamethyleneguanidine results in increased apoptotic process], in A549 Cells (PMID 31168028)
- polyhexamethyleneguanidine results in decreased cell population proliferation, in Lung, Epithelial Cells, Cell Line, Tumor (PMID 24583197)
- polyhexamethyleneguanidine results in decreased cellular metabolic process, in A549 Cells (PMID 31168028, 32080758)
- polyhexamethyleneguanidine results in increased endoplasmic reticulum disassembly, in Bronchi, Epithelial Cells, Cell Line (PMID 29309811)
- polyhexamethyleneguanidine results in increased extracellular vesicle biogenesis, in Respiratory Mucosa, Cell Line, Transformed (PMID 34460027)
- [polyhexamethyleneguanidine results in increased negative regulation of mitotic cell cycle] which results in increased G0 to G1 transition, in A549 Cells (PMID 31168028)
- [polyhexamethyleneguanidine results in increased negative regulation of mitotic cell cycle] which results in decreased mitotic S phase, in A549 Cells (PMID 31168028)
- polyhexamethyleneguanidine results in increased negative regulation of ATP biosynthetic process, in Bronchi, Epithelial Cells, Cell Line (PMID 29309811)
- polyhexamethyleneguanidine results in increased negative regulation of cell population proliferation, in A549 Cells (PMID 29337256)
- polyhexamethyleneguanidine results in increased negative regulation of cell population proliferation, in Bronchi, Epithelial Cells, Cell Line (PMID 29309811)
- polyhexamethyleneguanidine results in increased negative regulation of mitotic cell cycle, in Bronchi, Epithelial Cells, Cell Line (PMID 29309811)
- polyhexamethyleneguanidine results in increased negative regulation of mitotic cell cycle, in A549 Cells (PMID 31168028)
- TP53 protein affects the reaction [polyhexamethyleneguanidine results in increased negative regulation of mitotic cell cycle], in A549 Cells (PMID 31168028)
- polyhexamethyleneguanidine results in increased negative regulation of reactive oxygen species biosynthetic process, in Bronchi, Epithelial Cells, Cell Line (PMID 29309811)
- Nucleic Acids, Nucleotides, and Nucleosides inhibits the reaction [polyhexamethyleneguanidine results in decreased plasma membrane organization], in THP-1 Cells (PMID 30629986)
- polyhexamethyleneguanidine results in decreased plasma membrane organization, in Bronchi, Epithelial Cells, Cell Line (PMID 29309811)
- polyhexamethyleneguanidine results in decreased plasma membrane organization, in THP-1 Cells (PMID 30629986)
- polyhexamethyleneguanidine results in increased positive regulation of apoptotic process, in Bronchi, Epithelial Cells, Cell Line (PMID 29309811)
- Anions inhibits the reaction [polyhexamethyleneguanidine results in increased positive regulation of cell death], in Cell Line (PMID 30629986)
- Nucleic Acids, Nucleotides, and Nucleosides inhibits the reaction [polyhexamethyleneguanidine results in increased positive regulation of cell death], in A549 Cells (PMID 30629986)
- Nucleic Acids, Nucleotides, and Nucleosides inhibits the reaction [polyhexamethyleneguanidine results in increased positive regulation of cell death], in THP-1 Cells (PMID 30629986)
- Nucleic Acids, Nucleotides, and Nucleosides inhibits the reaction [polyhexamethyleneguanidine results in increased positive regulation of cell death], in Fetus, Lung, Fibroblasts, Cells, Cultured (PMID 30629986)
- Polyglutamic Acid inhibits the reaction [polyhexamethyleneguanidine results in increased positive regulation of cell death], in A549 Cells (PMID 30629986)
- Polyglutamic Acid inhibits the reaction [polyhexamethyleneguanidine results in increased positive regulation of cell death], in THP-1 Cells (PMID 30629986)
- Polyglutamic Acid inhibits the reaction [polyhexamethyleneguanidine results in increased positive regulation of cell death], in Fetus, Lung, Fibroblasts, Cells, Cultured (PMID 30629986)
- polyhexamethyleneguanidine results in increased positive regulation of cell death, in A549 Cells (PMID 30629986)
- polyhexamethyleneguanidine results in increased positive regulation of cell death, in THP-1 Cells (PMID 30629986)
- polyhexamethyleneguanidine results in increased positive regulation of cell death, in Fetus, Lung, Fibroblasts, Cells, Cultured (PMID 30629986)
- [[polyhexamethyleneguanidine results in decreased vesicle-mediated intercellular transport] which results in decreased transport of MIR451A mRNA] which results in increased positive regulation of epithelial to mesenchymal transition, in Respiratory Mucosa, Cell Line, Transformed (PMID 34460027)
- polyhexamethyleneguanidine results in increased positive regulation of epithelial to mesenchymal transition, in A549 Cells (PMID 29337256)
- polyhexamethyleneguanidine results in increased positive regulation of exosomal secretion, in Respiratory Mucosa, Cell Line, Transformed (PMID 34460027)
- polyhexamethyleneguanidine results in decreased positive regulation of mitochondrion organization, in Bronchi, Epithelial Cells, Cell Line (PMID 29309811)
- polyhexamethyleneguanidine results in increased positive regulation of nitric oxide biosynthetic process, in Bronchi, Epithelial Cells, Cell Line (PMID 29309811)
- polyhexamethyleneguanidine results in increased positive regulation of p38MAPK cascade, in A549 Cells (PMID 30078834)
- [polyhexamethyleneguanidine results in increased vesicle-mediated intercellular transport] which results in increased positive regulation of phagocytosis, in Respiratory Mucosa, Cell Line, Transformed (PMID 34460027)
- Anions inhibits the reaction [polyhexamethyleneguanidine results in increased positive regulation of reactive oxygen species biosynthetic process], in Cell Line (PMID 30629986)
- Nucleic Acids, Nucleotides, and Nucleosides inhibits the reaction [polyhexamethyleneguanidine results in increased positive regulation of reactive oxygen species biosynthetic process], in A549 Cells (PMID 30629986)
- polyhexamethyleneguanidine results in increased positive regulation of reactive oxygen species biosynthetic process, in Lung, Epithelium, Cells, Cultured (PMID 25716161)
- polyhexamethyleneguanidine results in increased positive regulation of reactive oxygen species biosynthetic process, in A549 Cells (PMID 30629986)
- polyhexamethyleneguanidine results in increased reactive oxygen species biosynthetic process, in A549 Cells (PMID 31168028)
- Acetylcysteine inhibits the reaction [polyhexamethyleneguanidine results in increased reactive oxygen species metabolic process], in Lung, Epithelial Cells, Cell Line, Tumor (PMID 24583197)
- polyhexamethyleneguanidine results in increased reactive oxygen species metabolic process, in Lung, Epithelial Cells, Cell Line, Tumor (PMID 24583197)
- polyhexamethyleneguanidine affects regulation of apoptotic cell clearance, in Lung, Fibroblasts, Cell Line (PMID 29309811)
- polyhexamethyleneguanidine affects regulation of cell shape, in A549 Cells (PMID 31348943)
- GW 4869 promotes the reaction [polyhexamethyleneguanidine results in decreased vesicle-mediated intercellular transport], in Respiratory Mucosa, Cell Line, Transformed, Extracellular Vesicles (PMID 34460027)
- GW 4869 promotes the reaction [[polyhexamethyleneguanidine results in decreased vesicle-mediated intercellular transport] which results in decreased transport of MIR451A mRNA], in Respiratory Mucosa, Cell Line, Transformed, Extracellular Vesicles (PMID 34460027)
- GW 4869 promotes the reaction [[polyhexamethyleneguanidine results in decreased vesicle-mediated intercellular transport] which results in increased expression of ACTA2 protein], in Respiratory Mucosa, Cell Line, Transformed (PMID 34460027)
- polyhexamethyleneguanidine results in decreased vesicle-mediated intercellular transport, in Respiratory Mucosa, Cell Line, Transformed, Extracellular Vesicles (PMID 34460027)
- [polyhexamethyleneguanidine results in decreased vesicle-mediated intercellular transport] which results in decreased transport of MIR1246 mRNA, in Respiratory Mucosa, Cell Line, Transformed, Extracellular Vesicles (PMID 34460027)
- [polyhexamethyleneguanidine results in decreased vesicle-mediated intercellular transport] which results in decreased transport of MIR1260B mRNA, in Respiratory Mucosa, Cell Line, Transformed, Extracellular Vesicles (PMID 34460027)
- [polyhexamethyleneguanidine results in decreased vesicle-mediated intercellular transport] which results in decreased transport of MIR15A mRNA, in Respiratory Mucosa, Cell Line, Transformed, Extracellular Vesicles (PMID 34460027)
- [polyhexamethyleneguanidine results in decreased vesicle-mediated intercellular transport] which results in decreased transport of MIR27B mRNA, in Respiratory Mucosa, Cell Line, Transformed, Extracellular Vesicles (PMID 34460027)
- [polyhexamethyleneguanidine results in decreased vesicle-mediated intercellular transport] which results in decreased transport of MIR30A mRNA, in Respiratory Mucosa, Cell Line, Transformed, Extracellular Vesicles (PMID 34460027)
- [polyhexamethyleneguanidine results in decreased vesicle-mediated intercellular transport] which results in decreased transport of MIR30B mRNA, in Respiratory Mucosa, Cell Line, Transformed, Extracellular Vesicles (PMID 34460027)
- [polyhexamethyleneguanidine results in decreased vesicle-mediated intercellular transport] which results in decreased transport of MIR451A mRNA, in Respiratory Mucosa, Cell Line, Transformed, Extracellular Vesicles (PMID 34460027)
- [[polyhexamethyleneguanidine results in decreased vesicle-mediated intercellular transport] which results in decreased transport of MIR451A mRNA] which results in decreased expression of TJP1 protein, in Respiratory Mucosa, Cell Line, Transformed (PMID 34460027)
- [[polyhexamethyleneguanidine results in decreased vesicle-mediated intercellular transport] which results in decreased transport of MIR451A mRNA] which results in increased expression of ACTA2 protein, in Respiratory Mucosa, Cell Line, Transformed (PMID 34460027)
- [[polyhexamethyleneguanidine results in decreased vesicle-mediated intercellular transport] which results in decreased transport of MIR451A mRNA] which results in increased expression of CTNNB1 protein, in Respiratory Mucosa, Cell Line, Transformed (PMID 34460027)
- [[polyhexamethyleneguanidine results in decreased vesicle-mediated intercellular transport] which results in decreased transport of MIR451A mRNA] which results in increased expression of HES1 protein, in Respiratory Mucosa, Cell Line, Transformed (PMID 34460027)
- [[polyhexamethyleneguanidine results in decreased vesicle-mediated intercellular transport] which results in decreased transport of MIR451A mRNA] which results in increased expression of OSR1 mRNA, in Respiratory Mucosa, Cell Line, Transformed (PMID 34460027)
- [[polyhexamethyleneguanidine results in decreased vesicle-mediated intercellular transport] which results in decreased transport of MIR451A mRNA] which results in increased expression of OSR1 protein, in Respiratory Mucosa, Cell Line, Transformed (PMID 34460027)
- [polyhexamethyleneguanidine results in decreased vesicle-mediated intercellular transport] which results in decreased transport of MIR7977 mRNA, in Respiratory Mucosa, Cell Line, Transformed, Extracellular Vesicles (PMID 34460027)
- [polyhexamethyleneguanidine results in decreased vesicle-mediated intercellular transport] which results in decreased transport of MIRLET7G mRNA, in Respiratory Mucosa, Cell Line, Transformed, Extracellular Vesicles (PMID 34460027)
- polyhexamethyleneguanidine results in increased vesicle-mediated intercellular transport, in Respiratory Mucosa, Cell Line, Transformed, Extracellular Vesicles (PMID 34460027)
- [polyhexamethyleneguanidine results in increased vesicle-mediated intercellular transport] which results in increased transport of MIR1587 mRNA, in Respiratory Mucosa, Cell Line, Transformed, Extracellular Vesicles (PMID 34460027)
- [polyhexamethyleneguanidine results in increased vesicle-mediated intercellular transport] which results in increased transport of MIR4467 mRNA, in Respiratory Mucosa, Cell Line, Transformed, Extracellular Vesicles (PMID 34460027)
- [polyhexamethyleneguanidine results in increased vesicle-mediated intercellular transport] which results in increased transport of MIR4468 mRNA, in Respiratory Mucosa, Cell Line, Transformed, Extracellular Vesicles (PMID 34460027)
- [polyhexamethyleneguanidine results in increased vesicle-mediated intercellular transport] which results in increased transport of MIR4492 mRNA, in Respiratory Mucosa, Cell Line, Transformed, Extracellular Vesicles (PMID 34460027)
- [polyhexamethyleneguanidine results in increased vesicle-mediated intercellular transport] which results in increased transport of MIR4505 mRNA, in Respiratory Mucosa, Cell Line, Transformed, Extracellular Vesicles (PMID 34460027)
- [polyhexamethyleneguanidine results in increased vesicle-mediated intercellular transport] which results in increased transport of MIR4649 mRNA, in Respiratory Mucosa, Cell Line, Transformed, Extracellular Vesicles (PMID 34460027)
- [polyhexamethyleneguanidine results in increased vesicle-mediated intercellular transport] which results in increased transport of MIR483 mRNA, in Respiratory Mucosa, Cell Line, Transformed, Extracellular Vesicles (PMID 34460027)
- [polyhexamethyleneguanidine results in increased vesicle-mediated intercellular transport] which results in increased transport of MIR6779 mRNA, in Respiratory Mucosa, Cell Line, Transformed, Extracellular Vesicles (PMID 34460027)
- [polyhexamethyleneguanidine results in increased vesicle-mediated intercellular transport] which results in increased transport of MIR6813 mRNA, in Respiratory Mucosa, Cell Line, Transformed, Extracellular Vesicles (PMID 34460027)
- [polyhexamethyleneguanidine results in increased vesicle-mediated intercellular transport] which results in increased transport of MIR6891 mRNA, in Respiratory Mucosa, Cell Line, Transformed, Extracellular Vesicles (PMID 34460027)
- polyhexamethyleneguanidine results in decreased wound healing, spreading of cells, in A549 Cells (PMID 31168028)
